CTNNB1 T41 mutants aren't phosphorylated

Organism: Homo sapiens
Source: Reactome R-HSA-5358752

Parent pathway: Signaling by CTNNB1 phospho-site mutants

T41 mutations of beta-catenin interfere with GSK3 phosphorylation and result in stabilization and nuclear accumulation of the protein (Moreno-Bueno et al, 2002; Taniguchi et al, 2002; reviewed in Polakis, 2012). T41 mutations have been identified in cancers of the liver and brain, as well as in the pituitary, endometrium, large intestine and skin, among others (reviewed in Polakis, 2000; Saito-Diaz et al, 2013).
References, PMID: 12101426, 10921899, 23256519, 22438566, 12439748

Steps:

Reaction 1: CTNNB1 T41 mutants aren't phosphorylated by GSK3beta
T41 mutations of beta-catenin interfere with GSK3 phosphorylation and result in stabilization and nuclear accumulation of the protein (Moreno-Bueno et al, 2002; Taniguchi et al, 2002; reviewed in Polakis, 2012). T41 mutations have been identified in cancers of the liver and brain, as well as in the pituitary, endometrium, large intestine and skin, among others (reviewed in Polakis, 2000; Saito-Diaz et al, 2013).
Failed reaction: it does not take place, and no products form. Normal inputs: pS45-CTNNB1 T41 mutants:Axin:GSK3:CK1alpha:APC:PP2A:AMER1 complex + ATP
Compartment: cytosol
Where:
  pS45-CTNNB1 T41 mutants:Axin:GSK3:CK1alpha:APC:PP2A:AMER1 complex = complex of AXIN:GSK3:CK1alpha:ub-APC:PP2A:AMER1 complex, pS45-CTNNB1 T41 mutants
  AXIN:GSK3:CK1alpha:ub-APC:PP2A:AMER1 complex = complex of GSK3B, PP2A, AXIN1, K63polyUb-APC, AMER1, CSNK1A1
  PP2A = complex of PP2A regulatory subunit B56, PP2A-catalytic subunit C, PP2A-subunit A
  PP2A regulatory subunit B56 = any of PPP2R5A, PPP2R5B, PPP2R5D, PPP2R5C, PPP2R5E
  PP2A-catalytic subunit C = any of PPP2CA, PPP2CB
  PP2A-subunit A = any of PPP2R1A, PPP2R1B
  K63polyUb-APC: with ubiquitinylated lysine
  pS45-CTNNB1 T41 mutants = any of pS45-CTNNB1 T41I, pS45-CTNNB1 T41A, pS45-CTNNB1 T41N
  pS45-CTNNB1 T41I: with O-phospho-L-serine at 45
  pS45-CTNNB1 T41A: with O-phospho-L-serine at 45
  pS45-CTNNB1 T41N: with O-phospho-L-serine at 45
References, PMID: 12101426, 10921899, 23256519, 22438566, 12439748

Participating genes (15): AMER1, APC, AXIN1, CSNK1A1, CTNNB1, GSK3B, PPP2CA, PPP2CB, PPP2R1A, PPP2R1B, PPP2R5A, PPP2R5B, PPP2R5C, PPP2R5D, PPP2R5E